Left side:
- a monoacyl-sn-glycero-3-phosphocholine [acyl-sn-glycero-3-phosphocholine]: CHEBI:84465; formula C9H19NO7PR, charge 0; SMILES *OC[C@H](COP(=O)([O-])OCC[N+](C)(C)C)O*
- H2O [water]: CHEBI:15377; formula H2O, charge 0; SMILES O
Right side:
- a monoacylglycerol [monoacylglycerol]: CHEBI:17408; formula C4H7O4R, charge 0; SMILES *OCC(CO*)O*
- phosphocholine [choline phosphate(1−)]: CHEBI:295975; formula C5H13NO4P, charge -1; SMILES C[N+](C)(C)CCOP(=O)([O-])[O-]
- H(+) [hydron]: CHEBI:15378; formula H, charge 1; SMILES [H+]
Reaction SMILES (left to right): *OC[C@H](COP(=O)([O-])OCC[N+](C)(C)C)O*.[H]O[H]>>*OCC(CO*)O*.C[N+](C)(C)CCOP(=O)([O-])[O-].[H+]
Status: approved, chemically balanced.

Literature: PMID:23161088

These participants make up RHEA:51012: a monoacyl-sn-glycero-3-phosphocholine + H2O = a monoacylglycerol + phosphocholine + H(+)
